Ligand-gated ion channel (TC 1.A.9)
Organism: Homo sapiens
Source: UniProt family, family

Members (46):
- CHRFAM7A, CHRNA1, CHRNA10, CHRNA2, CHRNA3, CHRNA4, CHRNA5, CHRNA6, CHRNA7, CHRNA9, CHRNB1, CHRNB2, CHRNB3, CHRNB4, CHRND, CHRNE, CHRNG, GABRA1, GABRA2, GABRA3, GABRA4, GABRA5, GABRA6, GABRB1, GABRB2, GABRB3, GABRD, GABRE, GABRG1, GABRG2, GABRG3, GABRP, GABRQ, GABRR1, GABRR2, GABRR3, GLRA1, GLRA2, GLRA3, GLRB, HTR3A, HTR3B, HTR3C, HTR3D, HTR3E, ZACN